Automatic matches of the figure's words to Homo sapiens gene names (unchecked): GFPT1, GFPT2, LARP6, OGA, GLYAT, OGT, EOGT, POMGNT1, POMGNT2, IGHM, PGM3, UAP1

Caption: Schema of the hexosamine biosynthetic pathway (HBP). The amino sugar UDP-GlcNAc is generated in the HBP by combining fructose-6-phosphate, glutamine, nucleotides, and acetyl-CoA. More detailed description of the sequential enzyme reactions in the pathway is provided in the text. O-GlcNAc transferase (OGT) uses UDP-GlcNAc to transfer O-GlcNAc moieties onto target proteins that can be recognized by RL2 antibodies and removed by O-GlcNAse (OGA). OGT and OGA inhibitors mentioned in the text are shown in the yellow boxes.
Paper: O-GlcNAcylation in Chronic Lymphocytic Leukemia and Other Blood Cancers. David E. Spaner. Front Immunol. 2021;12:772304. PMC8639227, F1
Pathway figure: O-GlcNAcylation in Chronic Lymphocytic Leukemia and Other Blood Cancers
